Mechanotransduction & Inflammation (BioModels MODEL2406110001) (part 1 of 2)

Organism: Homo sapiens
Publication: doi:10.1101/2024.06.12.598454, doi:10.1016/j.mbm.2024.100112

Compartments: default (size 1); plasma membrane (size 1) GO:0005886; nuclear envelope (size 1) GO:0005634; nucleoplasm (size 1); mitochondrial matrix (size 1); cytoplasm (size 1) GO:0090651, GO:0090652; extracellular matrix (size 1) GO:0031012

Species
-  NFKB1 [nucleoplasm]: symbol s15; initial 0; UniProt P19838 NFKB1
- AAPK2 [cytoplasm]: symbol s683; initial 0; UniProt P54646 PRKAA2
- ACTB [cytoplasm]: symbol s512; initial 0; UniProt P60709 ACTB
- ACTN2 [cytoplasm]: symbol s524; initial 0; UniProt P35609 ACTN2
- AGTR1 [plasma membrane]: symbol s869; initial 0; UniProt P30556 AGTR1
- AHR [cytoplasm]: symbol s911; initial 0; UniProt P35869 AHR
- AKT1 [cytoplasm]: symbol s866; initial 0; UniProt P31749 AKT1
- ANKR1 [cytoplasm]: symbol s881; initial 0; UniProt Q15327 ANKRD1
- ANKR1 [nucleoplasm]: symbol s882; initial 0; UniProt Q15327 ANKRD1
- ANKR2 [nucleoplasm]: symbol s885; initial 0; UniProt Q9GZV1 ANKRD2
- ANR23 [cytoplasm]: symbol s883; initial 0; UniProt Q86SG2 ANKRD23
- ANR23 [nucleoplasm]: symbol s884; initial 0; UniProt Q86SG2 ANKRD23
- ARNT [nucleoplasm]: symbol s914; initial 0; UniProt P27540 ARNT
- ARP2/3 complex [cytoplasm]: symbol s907; initial 0; UniProt O15144 ARPC2; UniProt O15145 ARPC3
- ATP [cytoplasm]: symbol s57; initial 0; CHEBI:15422
- ATP [extracellular matrix]: symbol s78; initial 0; CHEBI:15422
- BIRC5 [nucleoplasm]: symbol s929; initial 0; GeneID 332
- CADH1 [plasma membrane]: symbol s706; initial 0; UniProt P12830 CDH1
- CALM1 [cytoplasm]: symbol s232; initial 0; UniProt P0DP23 CALM1
- CAV1 [plasma membrane]: symbol s705; initial 0; UniProt Q03135 CAV1
- CCL2 [nucleoplasm]: symbol s948; initial 0; GeneID 6347
- CCL2 [nucleoplasm]: symbol s949; initial 0; UniProt P13500 CCL2
- CCN1 [nucleoplasm]: symbol s928; initial 0; GeneID 3491
- CCN2 [nucleoplasm]: symbol s927; initial 0; GeneID 1490
- CCND1 [nucleoplasm]: symbol s193; initial 0; GeneID 595
- CCND1 [nucleoplasm]: symbol s194; initial 0; Ensembl ENST00000227507
- CD11b [plasma membrane]: symbol s625; initial 0; UniProt P21127 CDK11B
- CDC42 [cytoplasm]: symbol s168; initial 0; UniProt P60953 CDC42
- CDH1 [nucleoplasm]: symbol s83; initial 0; GeneID 999
- CDH1 [nucleoplasm]: symbol s84; initial 0; Ensembl ENST00000261769
- CO2A1 [nucleoplasm]: symbol s846; initial 0; UniProt P02458 COL2A1
- CO9A1 [nucleoplasm]: symbol s847; initial 0; UniProt P20849 COL9A1
- COL10A1 [nucleoplasm]: symbol s865; initial 0; GeneID 1300
- COX2 [nucleoplasm]: symbol s567; initial 0; GeneID 5743
- CP1B1 [nucleoplasm]: symbol s919; initial 0; UniProt Q16678 CYP1B1
- CREB1 [cytoplasm]: symbol s831; initial 0; UniProt P16220 CREB1
- CSCL1 [plasma membrane]: symbol s798; initial 0; UniProt O94886 TMEM63A
- CSRP3 [cytoplasm]: symbol s878; initial 0; UniProt P50461 CSRP3
- CTDP1 [nucleoplasm]: symbol s723; initial 0; UniProt Q9Y5B0 CTDP1
- CTDP1 [nucleoplasm]: symbol s930; initial 0; GeneID 9150
- CTNNB1 [cytoplasm]: symbol s428; initial 0; UniProt P35222 CTNNB1
- CTNNB1 [nucleoplasm]: symbol s434; initial 0; UniProt P35222 CTNNB1
- CXCL9 [nucleoplasm]: symbol s641; initial 0; GeneID 4283
- CXCL9 [nucleoplasm]: symbol s947; initial 0; UniProt Q07325 CXCL9
- CY24B [cytoplasm]: symbol s868; initial 0; UniProt P04839 CYBB
- CYP1A1 [nucleoplasm]: symbol s920; initial 0; UniProt P04798 CYP1A1
- CYP1A2 [nucleoplasm]: symbol s913; initial 0; GeneID 1544
- Ca2+ [cytoplasm]: symbol s423; initial 0; CHEBI:29108
- Ca2+ [extracellular matrix]: symbol s425; initial 0; CHEBI:29108
- Calcineurin activates NFAT [cytoplasm]: symbol s922; initial 0; UniProt Q96LZ3 PPP3R2; UniProt P0DP23 CALM1
- Complex [cytoplasm]: symbol s714; initial 0; UniProt Q96P70 IPO9; UniProt P60709 ACTB
- Complex [nucleoplasm]: symbol s717; initial 0; UniProt P60709 ACTB; UniProt Q96QU8 XPO6
- Complex [nucleoplasm]: symbol s843; initial 0; UniProt P60709 ACTB; UniProt Q96QU8 XPO6
- DAG [plasma membrane]: symbol s77; initial 0; CHEBI:85721
- DAG1 [plasma membrane]: symbol s658; initial 0; UniProt Q14118 DAG1
- DGC [plasma membrane]: symbol s674; initial 0; UniProt Q14714 SSPN; UniProt Q14118 DAG1
- DMD [cytoplasm]: symbol s659; initial 0; UniProt P11532 DMD
- DTNA [cytoplasm]: symbol s660; initial 0
- DUSP1 [cytoplasm]: symbol s568; initial 0; UniProt P28562 DUSP1
- EDN1 [nucleoplasm]: symbol s560; initial 0; UniProt P05305 EDN1
- EDN1 [extracellular matrix]: symbol s584; initial 0; UniProt P05305 EDN1
- EDN1 [nucleoplasm]: symbol s944; initial 0; GeneID 1906
- ERK1/2 [cytoplasm]: symbol s957; initial 0; UniProt P27361 MAPK3; UniProt P28482 MAPK1
- ESR1 [cytoplasm]: symbol s860; initial 0; UniProt P03372 ESR1
- F-actin [cytoplasm]: symbol s41; initial 0; UniProt P60709 ACTB
- FA Complex [plasma membrane]: symbol s707; initial 0; UniProt P06756 ITGAV; UniProt Q9Y4G6 TLN2; UniProt P18206 VCL
- FERM2 [mitochondrial matrix]: symbol s686; initial 0; UniProt Q96AC1 FERMT2
- FERM2 [cytoplasm]: symbol s688; initial 0; UniProt Q96AC1 FERMT2
- FHL1 [cytoplasm]: symbol s877; initial 0; UniProt Q13642 FHL1
- FYN [cytoplasm]: symbol s867; initial 0; UniProt P06241 FYN
- G Actin [cytoplasm]: symbol s28; initial 0; UniProt P60709 ACTB
- GDP [plasma membrane]: symbol s67; initial 0; CHEBI:17552
- GLRX3 [cytoplasm]: symbol s880; initial 0; UniProt O76003 GLRX3
- GNB1 [plasma membrane]: symbol s653; initial 0; UniProt P62873 GNB1
- GPER1 [cytoplasm]: symbol s858; initial 0; UniProt Q99527 GPER1
- GRB2 [cytoplasm]: symbol s685; initial 0; UniProt P62993 GRB2
- GREM1 [extracellular matrix]: symbol s808; initial 0; UniProt O60565 GREM1
- GSK3B [cytoplasm]: symbol s813; initial 0; UniProt P49841 GSK3B
- GT2D1 [nucleoplasm]: symbol s888; initial 0; UniProt Q9UHL9 GTF2IRD1
- GT2D1 [cytoplasm]: symbol s890; initial 0; UniProt Q9UHL9 GTF2IRD1
- GTP [plasma membrane]: symbol s72; initial 0; CHEBI:15996
- H+ [plasma membrane]: symbol s700; initial 0
- H+ [extracellular matrix]: symbol s701; initial 0
- H31 [nucleoplasm]: symbol s722; initial 0; UniProt P68431 H3C1
- HDAC [nucleoplasm]: symbol s622; initial 0; GeneID 9734
- HIF1a [cytoplasm]: symbol s561; initial 0; UniProt Q16665 HIF1A
- HIF1a [nucleoplasm]: symbol s945; initial 0; UniProt Q16665 HIF1A
- HMGB1 [nucleoplasm]: symbol s886; initial 0; UniProt P09429 HMGB1
- Hippo pathway [cytoplasm]: symbol s598; initial 0
- Hydrostatic pressure [extracellular matrix]: symbol s637; initial 0
- IGF1R [plasma membrane]: symbol s861; initial 0; UniProt P08069 IGF1R
- IKBA [cytoplasm]: symbol s827; initial 0; UniProt P25963 NFKBIA
- IKKA [cytoplasm]: symbol s50; initial 0; UniProt O15111 CHUK
- IL12B [nucleoplasm]: symbol s941; initial 0; GeneID 3593
- IL12B [nucleoplasm]: symbol s942; initial 0; UniProt P29460 IL12B
- IL1A [nucleoplasm]: symbol s645; initial 0; GeneID 3552
- IL1A [extracellular matrix]: symbol s817; initial 0; UniProt P01583 IL1A
- IL1A [nucleoplasm]: symbol s943; initial 0; UniProt P01583 IL1A
- IL1B [nucleoplasm]: symbol s123; initial 0; GeneID 3553
- IL1B [nucleoplasm]: symbol s938; initial 0; Ensembl ENST00000263341
- IL1B [nucleoplasm]: symbol s939; initial 0; UniProt P01584 IL1B
- IL1R1 [plasma membrane]: symbol s818; initial 0; UniProt P14778 IL1R1
- IL4 [nucleoplasm]: symbol s848; initial 0; GeneID 3565
- IL6 [nucleoplasm]: symbol s565; initial 0; GeneID 3569
- IL6 [nucleoplasm]: symbol s946; initial 0; UniProt P05231 IL6
- IL8 [nucleoplasm]: symbol s624; initial 0; GeneID 3576
- IL8 [nucleoplasm]: symbol s940; initial 0; UniProt P10145 CXCL8
- ILK [cytoplasm]: symbol s807; initial 0; UniProt Q13418 ILK
- IP3 [cytoplasm]: symbol s424; initial 0
- ITA2 [plasma membrane]: symbol s833; initial 0; UniProt P17301 ITGA2
- ITA5 [plasma membrane]: symbol s834; initial 0; UniProt P08648 ITGA5
- ITB1 [plasma membrane]: symbol s835; initial 0; UniProt P05556 ITGB1
- Inflammation [extracellular matrix]: symbol s633; initial 0
- JAK1 [cytoplasm]: symbol s871; initial 0; UniProt P23458 JAK1
- JAK2 [cytoplasm]: symbol s872; initial 0; UniProt O60674 JAK2
- K+ [plasma membrane]: symbol s779; initial 0; CHEBI:29103
- K+ [extracellular matrix]: symbol s800; initial 0; CHEBI:29103
- KAPCB [cytoplasm]: symbol s830; initial 0; UniProt P22694 PRKACB
- KCC2B [cytoplasm]: symbol s893; initial 0; UniProt Q13554 CAMK2B
- KCNK2 [plasma membrane]: symbol s790; initial 0; UniProt O95069 KCNK2
- KCNK4 [plasma membrane]: symbol s775; initial 0; UniProt Q9NYG8 KCNK4
- KCNKA [plasma membrane]: symbol s771; initial 0; UniProt P57789 KCNK10
- KLF2 [nucleoplasm]: symbol s732; initial 0; GeneID 10365
- KPCD [cytoplasm]: symbol s816; initial 0; UniProt Q05655 PRKCD
- LAMA2 [extracellular matrix]: symbol s678; initial 0; UniProt P24043 LAMA2
- LINC complex [nuclear envelope]: symbol s585; initial 0; UniProt Q8WXH0 SYNE2; UniProt Q9UH99 SUN2
- LMNA [nucleoplasm]: symbol s710; initial 0; UniProt P02545 LMNA
- LPS [extracellular matrix]: symbol s632; initial 0; CHEBI:16412
- MEF2C [nucleoplasm]: symbol s731; initial 0; UniProt Q06413 MEF2C
- MK08 [cytoplasm]: symbol s570; initial 0; UniProt P45983 MAPK8
- MKK [cytoplasm]: symbol s819; initial 0; UniProt P46734 MAP2K3; UniProt P52564 MAP2K6
- MKX [nucleoplasm]: symbol s889; initial 0; GeneID 283078
- MLRV [cytoplasm]: symbol s68; initial 0; UniProt P10916 MYL2
- MMP1 [nucleoplasm]: symbol s141; initial 0; GeneID 4312
- MMP13 [nucleoplasm]: symbol s864; initial 0; GeneID 4322
- MMP3 [nucleoplasm]: symbol s564; initial 0; GeneID 4314
- MRTFA [cytoplasm]: symbol s29; initial 0; UniProt Q969V6 MRTFA
- MYH2 [cytoplasm]: symbol s519; initial 0; UniProt Q9UKX2 MYH2
- MYLK [cytoplasm]: symbol s163; initial 0; UniProt Q15746 MYLK
- NEDD9 [nucleoplasm]: symbol s916; initial 0; GeneID 4739
- NFE2L2 [nucleoplasm]: symbol s730; initial 0; GeneID 4780
- NFKB1 [cytoplasm]: symbol s16; initial 0; UniProt P19838 NFKB1
- NFKB1 [nucleoplasm]: symbol s854; initial 0; GeneID 4790
- NFKBIA [cytoplasm]: symbol s17; initial 0; UniProt P25963 NFKBIA
- NO [cytoplasm]: symbol s829; initial 0; CHEBI:16480
- NOS1 [cytoplasm]: symbol s684; initial 0; UniProt P29475 NOS1
- NOTC1 [nucleoplasm]: symbol s728; initial 0; GeneID 122917128
- NOTC1 [plasma membrane]: symbol s729; initial 0; UniProt P46531 NOTCH1
- NR2C2 [cytoplasm]: symbol s822; initial 0; UniProt P49116 NR2C2
- Na [extracellular matrix]: symbol s702; initial 0
- P2RY2 [plasma membrane]: symbol s58; initial 0; UniProt P41231 P2RY2
- P5CR1 [mitochondrial matrix]: symbol s687; initial 0; UniProt P32322 PYCR1
- PA24A [nucleoplasm]: symbol s711; initial 0; UniProt P47712 PLA2G4A
- PA24C [cytoplasm]: symbol s815; initial 0; UniProt Q9UP65 PLA2G4C
- PANX1 [plasma membrane]: symbol s648; initial 0; UniProt Q96RD7 PANX1
- PFKAP [cytoplasm]: symbol s692; initial 0; UniProt Q01813 PFKP
- PGE2 [cytoplasm]: symbol s828; initial 0; CHEBI:15551
- PI51C [cytoplasm]: symbol s73; initial 0; UniProt O60331 PIP5K1C
- PIEZ1 [plasma membrane]: symbol s529; initial 0; UniProt Q92508 PIEZO1
- PIEZ2 [plasma membrane]: symbol s845; initial 0; UniProt Q9H5I5 PIEZO2
- PIP2 [cytoplasm]: symbol s413; initial 0; CHEBI:37328
- PIP2 [plasma membrane]: symbol s640; initial 0; CHEBI:37328
- PK3CG [cytoplasm]: symbol s836; initial 0; UniProt P48736 PIK3CG
- PLC [plasma membrane]: symbol s592; initial 0; UniProt Q9P212 PLCE1
- PLD2 [plasma membrane]: symbol s894; initial 0; UniProt O14939 PLD2
- PLEC [cytoplasm]: symbol s664; initial 0; UniProt Q15149 PLEC
- PRG4 [nucleoplasm]: symbol s863; initial 0; GeneID 10216
- PTCRA [plasma membrane]: symbol s628; initial 0; UniProt Q6ISU1 PTCRA
- PTK2 [cytoplasm]: symbol s427; initial 0; UniProt Q05397 PTK2
- RAC1 [cytoplasm]: symbol s429; initial 0; UniProt P63000 RAC1
- RELA [nucleoplasm]: symbol s853; initial 0; GeneID 5970
- RHOA [cytoplasm]: symbol s430; initial 0; UniProt P61586 RHOA
- ROCK1 [cytoplasm]: symbol s61; initial 0; UniProt Q13464 ROCK1
- ROS [mitochondrial matrix]: symbol s850; initial 0; CHEBI:26523
- ROS [cytoplasm]: symbol s851; initial 0; CHEBI:26523
- RUNX2 [cytoplasm]: symbol s862; initial 0; UniProt Q13950 RUNX2
- SIR1 [nucleoplasm]: symbol s826; initial 0; UniProt Q96EB6 SIRT1
- SL9A1 [plasma membrane]: symbol s698; initial 0; UniProt P19634 SLC9A1
- SM1/5 [nucleoplasm]: symbol s803; initial 0; UniProt Q15797 SMAD1; UniProt Q99717 SMAD5; UniProt Q13485 SMAD4
- SM2/3 [nucleoplasm]: symbol s844; initial 0; UniProt Q15796 SMAD2; UniProt P84022 SMAD3; UniProt Q13485 SMAD4
- SODM [mitochondrial matrix]: symbol s849; initial 0; UniProt P04179 SOD2
- SOST [nucleoplasm]: symbol s891; initial 0; GeneID 50964
- SOX9 [cytoplasm]: symbol s832; initial 0; UniProt P48436 SOX9
- SRC [cytoplasm]: symbol s912; initial 0; UniProt P12931 SRC
- SRF [nucleoplasm]: symbol s34; initial 0; UniProt P11831 SRF
- SSPN [plasma membrane]: symbol s673; initial 0; UniProt Q14714 SSPN
- STAT1 [cytoplasm]: symbol s873; initial 0; UniProt P42224 STAT1
- STAT3 [cytoplasm]: symbol s874; initial 0; UniProt P40763 STAT3
- STK11 [cytoplasm]: symbol s703; initial 0; UniProt Q15831 STK11
- Shear stress [extracellular matrix]: symbol s634; initial 0
- Signaling by WNT [plasma membrane]: symbol s923; initial 0; UniProt Q92765 FRZB; UniProt Q9UBV4 WNT16
- Stiffness [extracellular matrix]: symbol s639; initial 0
- Stretch [extracellular matrix]: symbol s638; initial 0
- TEAD2 [nucleoplasm]: symbol s548; initial 0; GeneID 8463
- TELT [cytoplasm]: symbol s879; initial 0; UniProt O15273 TCAP
- TF65 [nucleoplasm]: symbol s931; initial 0; UniProt Q04206 RELA
- TGFB [extracellular matrix]: symbol s525; initial 0; UniProt P01137 TGFB1
- TITIN [cytoplasm]: symbol s876; initial 0; UniProt Q8WZ42 TTN
- TLR [plasma membrane]: symbol s932; initial 0; UniProt Q15399 TLR1; UniProt O60603 TLR2; UniProt Q9Y2C9 TLR6
- TLR 4 [plasma membrane]: symbol s623; initial 0; UniProt O00206 TLR4
- TNF [nucleoplasm]: symbol s936; initial 0; GeneID 7124
- TNFA [nucleoplasm]: symbol s937; initial 0; UniProt P01375 TNF
- TRPC6 [plasma membrane]: symbol s682; initial 0; UniProt Q9Y210 TRPC6
- TRPV4 [plasma membrane]: symbol s530; initial 0; UniProt Q9HBA0 TRPV4
- TWIST1 [nucleoplasm]: symbol s85; initial 0; GeneID 7291
- TWIST1 [nucleoplasm]: symbol s86; initial 0; Ensembl ENST00000242261
- TWIST1 [nucleoplasm]: symbol s89; initial 0; UniProt Q15672 TWIST1
- TYK2 [cytoplasm]: symbol s875; initial 0; UniProt P29597 TYK2
- Tension [extracellular matrix]: symbol s635; initial 0
- VGFR2 [plasma membrane]: symbol s809; initial 0; UniProt P35968 KDR
- WAVE2 complex [cytoplasm]: symbol s902; initial 0; UniProt Q9Y6W5 WASF2; UniProt O96009 NAPSA; UniProt Q8IZP0 ABI1; UniProt Q96F07 CYFIP2
- WWTR1 [nucleoplasm]: symbol s45; initial 0; UniProt Q9GZV5 WWTR1
- YAP1 [nucleoplasm]: symbol s43; initial 0; UniProt P46937 YAP1
- YAP1 [cytoplasm]: symbol s611; initial 0; UniProt P46937 YAP1
- angiotensin II [extracellular matrix]: symbol s870; initial 0; CHEBI:48432
- beta(1A)integrin [cytoplasm]: symbol s118; initial 0; UniProt P05556 ITGB1
- beta(1D)integrin [cytoplasm]: symbol s117; initial 0; UniProt P05556 ITGB1
- c [plasma membrane]: symbol s65; initial 0; CHEBI:15422; UniProt P41231 P2RY2
- c [cytoplasm]: symbol s644; initial 0; UniProt Q01484 ANK2; UniProt Q12955 ANK3
- c [cytoplasm]: symbol s842; initial 0; UniProt P12931 SRC; UniProt Q05397 PTK2
- cAMP [cytoplasm]: symbol s859; initial 0; CHEBI:17489
- complex((YAP/TAZ)/TEAD) [nucleoplasm]: symbol s547; initial 0; GeneID 8463; UniProt P46937 YAP1; UniProt Q9GZV5 WWTR1
- mTORC2 [cytoplasm]: symbol s895; initial 0; UniProt P42345 MTOR; UniProt Q6R327 RICTOR; UniProt Q9BPZ7 MAPKAP1; UniProt Q9BVC4 MLST8; UniProt P85299 PRR5; UniProt Q8TB45 DEPTOR
- mechanical force [extracellular matrix]: symbol s3; initial 0
- p-ERK1/2 [cytoplasm]: symbol s961; initial 0; UniProt P27361 MAPK3; UniProt P28482 MAPK1
- p-GSK3B [cytoplasm]: symbol s814; initial 0; UniProt P49841 GSK3B
- p-IKKA [cytoplasm]: symbol s54; initial 0; UniProt O15111 CHUK
- p-MLRV [cytoplasm]: symbol s66; initial 0; UniProt P10916 MYL2
- p-PTK2 [cytoplasm]: symbol s511; initial 0; UniProt Q05397 PTK2
- p-SM1/5 [nucleoplasm]: symbol s804; initial 0; UniProt Q15797 SMAD1; UniProt Q99717 SMAD5; UniProt Q13485 SMAD4
- p-SM2/3 [nucleoplasm]: symbol s733; initial 0; UniProt Q15796 SMAD2; UniProt P84022 SMAD3; UniProt Q13485 SMAD4
- p-YAP1 [cytoplasm]: symbol s44; initial 0; UniProt P46937 YAP1
- p38 [cytoplasm]: symbol s956; initial 0; UniProt Q16539 MAPK14; UniProt O15264 MAPK13; UniProt Q15759 MAPK11; UniProt P53778 MAPK12
- p65/p50 dimer [cytoplasm]: symbol s852; initial 0; UniProt Q04206 RELA; UniProt P19838 NFKB1
- s18 [cytoplasm]: initial 0; UniProt P25963 NFKBIA; UniProt P19838 NFKB1
- s30 [cytoplasm]: initial 0; UniProt P63261 ACTG1; UniProt Q969V6 MRTFA
- s36 [nucleoplasm]: initial 0; UniProt P11831 SRF; UniProt Q969V6 MRTFA
- s48 [nucleoplasm]: initial 0; UniProt Q9GZV5 WWTR1; UniProt P46937 YAP1
- s48 [cytoplasm]: symbol s602; initial 0; UniProt P46937 YAP1; UniProt Q9GZV5 WWTR1
- s513 [cytoplasm]: initial 0; UniProt P60709 ACTB; UniProt Q15746 MYLK
- s516 [cytoplasm]: initial 0; UniProt P10916 MYL2; UniProt P60709 ACTB
- s520 [cytoplasm]: initial 0; UniProt Q9UKX2 MYH2; UniProt P60709 ACTB
- s526 [plasma membrane]: initial 0; UniProt P37173 TGFBR2; UniProt P36897 TGFBR1; KEGG map04010
- s690 [cytoplasm]: initial 0; UniProt P19474 TRIM21; UniProt P60709 ACTB
- s724 [plasma membrane]: initial 0; UniProt P16284 PECAM1; UniProt P33151 CDH5; UniProt P35968 KDR
- s823 [nucleoplasm]: initial 0; UniProt P35222 CTNNB1; UniProt Q8TEK3 DOT1L
- s917 [nucleoplasm]: initial 0; UniProt P27540 ARNT; UniProt P35869 AHR
- s924 [cytoplasm]: initial 0; UniProt P48436 SOX9; UniProt Q13950 RUNX2
- s965 [cytoplasm]: initial 0; UniProt Q13131 PRKAA1; UniProt P54646 PRKAA2
- sarcoglycan [plasma membrane]: symbol s668; initial 0; UniProt Q16586 SGCA; UniProt Q16585 SGCB; UniProt Q13326 SGCG; UniProt Q92629 SGCD
- syntrophins [cytoplasm]: symbol s663; initial 0; UniProt Q13884 SNTB1; UniProt Q13424 SNTA1

Reactions
1. re2: Ca2+ [extracellular matrix] => Ca2+ [cytoplasm]
   modifier: TRPV4 [plasma membrane]
   PMID 19197333, PMID 19339214
2. re3: s18 [cytoplasm] => NFKB1 [cytoplasm] + NFKBIA [cytoplasm]
   modifier: p-IKKA [cytoplasm]
   PMID 22387568
3. re4: NFKB1 [cytoplasm] =>  NFKB1 [nucleoplasm]
   modifiers: p-PTK2 [cytoplasm], VGFR2 [plasma membrane], IKBA [cytoplasm]
   PMID 34934171, PMID 36869045
4. re5: s30 [cytoplasm] => G Actin [cytoplasm] + MRTFA [cytoplasm]
   modifier: G Actin [cytoplasm]
   PMID 21741394, PMID 22387568
5. re6: MRTFA [cytoplasm] + SRF [nucleoplasm] => s36 [nucleoplasm]
   modifier: LINC complex [nuclear envelope]
   PMID 21741394, PMID 20336666, PMID 22387568
6. re7: G Actin [cytoplasm] => F-actin [cytoplasm]
   modifier: mechanical force [extracellular matrix]
   PMID 21741394, PMID 21776077, PMID 22387568, PMID 35974148, PMID 27720950
7. re8: F-actin [cytoplasm] => G Actin [cytoplasm]
   modifiers: mechanical force [extracellular matrix], FA Complex [plasma membrane], ARP2/3 complex [cytoplasm]
   PMID 28757604
8. re9: YAP1 [nucleoplasm] => p-YAP1 [cytoplasm]
   PMID 21654799
9. re10: p-YAP1 [cytoplasm] => YAP1 [nucleoplasm]
   modifiers: mechanical force [extracellular matrix], GPER1 [cytoplasm]
   PMID 35974148, PMID 21654799, PMID 36869045
10. re11: WWTR1 [nucleoplasm] + YAP1 [nucleoplasm] => s48 [nucleoplasm]
   modifier: PFKAP [cytoplasm]
   PMID 21654799, PMID 33188273
11. re12: PTK2 [cytoplasm] => p-PTK2 [cytoplasm]
   modifiers: mechanical force [extracellular matrix], beta(1D)integrin [cytoplasm], RHOA [cytoplasm]
   PMID 19339214, PMID 21741394
12. re13: PANX1 [plasma membrane] => PANX1 [plasma membrane]
   modifier: Shear stress [extracellular matrix]
   PMID 31780935
13. re14: ATP [cytoplasm] => ATP [extracellular matrix]
   modifier: PANX1 [plasma membrane]
   PMID 31780935
14. re15: P2RY2 [plasma membrane] + ATP [extracellular matrix] => c [plasma membrane]
   PMID 31780935
15. re17: PIP2 [plasma membrane] => IP3 [cytoplasm] + DAG [plasma membrane]
   modifier: PLC [plasma membrane]
   PMID 31780935
16. re18: CDH1 [nucleoplasm] (s83) => CDH1 [nucleoplasm] (s84)
   modifier: TWIST1 [nucleoplasm] (s89)
   PMID 22387568
17. re19: TWIST1 [nucleoplasm] (s85) => TWIST1 [nucleoplasm] (s86)
   modifiers:  NFKB1 [nucleoplasm], TWIST1 [nucleoplasm] (s89), CTNNB1 [nucleoplasm]
   PMID 22929901, PMID 22387568
18. re20: TWIST1 [nucleoplasm] (s86) => TWIST1 [nucleoplasm] (s89)
   PMID 22929901, PMID 22387568
19. re21: PLC [plasma membrane] => PLC [plasma membrane]
   modifier: GNB1 [plasma membrane]
   PMID 31780935
20. re22: CTNNB1 [cytoplasm] => CTNNB1 [nucleoplasm]
   modifier: Shear stress [extracellular matrix]
   PMID 16675838, PMID 25970250, PMID 22387568
21. re23: beta(1A)integrin [cytoplasm] => beta(1D)integrin [cytoplasm]
   modifier: Stretch [extracellular matrix]
   PMID 21741394
22. re24: RHOA [cytoplasm] => RHOA [cytoplasm]
   modifiers: beta(1D)integrin [cytoplasm], s526 [plasma membrane]
   PMID 35974148, PMID 20336666, PMID 21741394
23. re25: ERK1/2 [cytoplasm] => p-ERK1/2 [cytoplasm]
   modifiers: c [cytoplasm] (s842), Stretch [extracellular matrix], PLEC [cytoplasm], RAC1 [cytoplasm], PIEZ1 [plasma membrane], ESR1 [cytoplasm], FA Complex [plasma membrane], AGTR1 [plasma membrane]
   PMID 30683889
24. re26: TWIST1 [nucleoplasm] (s89) => IL1B [nucleoplasm] (s123)
   PMID 35974148
25. re28: TWIST1 [nucleoplasm] (s89) => MMP1 [nucleoplasm]
   PMID 22387568
26. re29:  NFKB1 [nucleoplasm] => MMP1 [nucleoplasm]
   PMID 22387568
27. re30: RHOA [cytoplasm] => ROCK1 [cytoplasm]
   PMID 19197333
28. re31: p-MLRV [cytoplasm] => MLRV [cytoplasm]
   modifiers: ROCK1 [cytoplasm], MYLK [cytoplasm]
   PMID 20336666, PMID 19197333
29. re36: RHOA [cytoplasm] => PI51C [cytoplasm]
30. re37: PI51C [cytoplasm] => PIP2 [cytoplasm]
31. re42: RHOA [cytoplasm] => RAC1 [cytoplasm]
   PMID 35974148
32. re60: MLRV [cytoplasm] => p-MLRV [cytoplasm]
33. re93: CCND1 [nucleoplasm] (s193) => CCND1 [nucleoplasm] (s194)
   modifier: CTNNB1 [nucleoplasm]
   PMID 33288782
34. re147: IKKA [cytoplasm] => p-IKKA [cytoplasm]
   modifier: Shear stress [extracellular matrix]
   PMID 22387568
35. re154: Ca2+ [cytoplasm] => CALM1 [cytoplasm]
   PMID 21741394
36. re156: CALM1 [cytoplasm] => MYLK [cytoplasm]
37. re204: IP3 [cytoplasm] => Ca2+ [cytoplasm]
   PMID 31780935
38. re236: p-PTK2 [cytoplasm] => PTK2 [cytoplasm]
39. re273: ACTB [cytoplasm] + MYLK [cytoplasm] => s513 [cytoplasm]
40. re274: ACTB [cytoplasm] + p-MLRV [cytoplasm] => s516 [cytoplasm]
41. re275: MYH2 [cytoplasm] + ACTB [cytoplasm] => s520 [cytoplasm]
   PMID 20336666
42. re276: PIP2 [cytoplasm] => ACTN2 [cytoplasm]
43. re277: TGFB [extracellular matrix] => s526 [plasma membrane]
   PMID 20336666
44. re283: PIEZ1 [plasma membrane] => Ca2+ [cytoplasm]
   PMID 35974148, PMID 34934171
45. re287: mechanical force [extracellular matrix] => FA Complex [plasma membrane]
   PMID 35974148, PMID 35606569, PMID 36869045
46. re293: s48 [nucleoplasm] + TEAD2 [nucleoplasm] => complex((YAP/TAZ)/TEAD) [nucleoplasm]
   modifier: F-actin [cytoplasm]
   PMID 35974148, PMID 33188273
47. re294: Ca2+ [cytoplasm] => EDN1 [nucleoplasm] (s560)
   PMID 35974148
48. re295: EDN1 [nucleoplasm] (s560) => HIF1a [cytoplasm]
   PMID 35974148